# CBS
Type: protein
Organism: Homo sapiens
Identifier: P35520
Protein name: Cystathionine beta-synthase

Targets:
1. CBS up-regulates the quantity of L-cystathionine dizwitterion (small molecule) by chemical modification. PMID 23981774
2. CBS down-regulates the quantity of L-homocysteine zwitterion (small molecule) by chemical modification. PMID 23981774
3. CBS down-regulates the quantity of L-serine zwitterion (small molecule) by chemical modification. PMID 23981774